large subunit ribosomal protein L18
KEGG ortholog K02881
Symbol: RP-L18, MRPL18, rplR

Pathways
Ribosome (map03010)

Functional classification
KEGG Orthology (KO) > Brite Hierarchies > Protein families: genetic information processing > Ribosome
Ribosome > Ribosomal proteins > Mitochondria/ Chloroplast > Large subunit
Ribosome > Ribosomal proteins > Bacteria > Large subunit
Ribosome > Ribosomal proteins > Archaea > Large subunit
Ribosomal proteins [br01610.html] > Ribosomal proteins in prokaryotes and eukaryotes

Genes in model organisms
Homo sapiens (human): MRPL18
Mus musculus (house mouse): Mrpl18
Drosophila melanogaster (fruit fly): mRpL18
Caenorhabditis elegans (nematode): mrpl-18
Arabidopsis thaliana (thale cress): EMB3105, AT3G20230, AT3G22450
Escherichia coli K-12 MG1655: rplR
Bacillus subtilis subsp. subtilis 168: rplR
Rattus norvegicus (rat): Mrpl18
Danio rerio (zebrafish): mrpl18
Oryza sativa japonica (Japanese rice): 4330370, CL18, 4348935
Mycobacterium tuberculosis H37Rv: rplR
Pseudomonas aeruginosa PAO1: rplR
Synechocystis sp. PCC 6803: rpl18

Cross-references
COG: COG0256
GO: 0005762 0022625

References
Newberry V et al. Fragment of protein L18 from the Escherichia coli ribosome that contains the 5S RNA binding site. Nucleic Acids Res 5:1753-66 (1978) PMID:353728
Stahl DA et al. The ribonucleoprotein substrate for a ribosomal RNA-processing nuclease. J Biol Chem 259:11448-53 (1984) PMID:6432797
Smirnov A et al. Biological significance of 5S rRNA import into human mitochondria: role of ribosomal protein MRP-L18. Genes Dev 25:1289-305 (2011) doi:10.1101/gad.624711
